Apazone
Mus musculus, Comparative Toxicogenomics Database, MeSH D001032

Effects on cell and tissue processes:
- Apazone inhibits the reaction [[9-cis-retinal results in increased cellular response to high light intensity] which results in increased cell death], in Photoreceptor Cells, Cell Line (PMID 24519941)
